# ZNF281 (zinc finger protein 281)

Organism: Homo sapiens
Source: PhosphoSitePlus regulatory sites

Modified sites with a known effect (3):
- S638 phosphorylation: PRVDLHTsGEHSELV | function: protein degradation; ubiquitination | protein binding: FBW1B (induced) | PMID 29179460
- S785 phosphorylation: SSAFQSSsQKLTSQK | function: intracellular localization | process: DNA repair, induced | PMID 31570788
- S807 phosphorylation: STGFQIPsQELASQI | function: intracellular localization | process: DNA repair, induced | PMID 31570788

Protein type: C2H2-type zinc finger protein; DNA-binding; Transcription factor
UniProt: Q9Y2X9
